Reaction: NADP+ + 11beta-Hydroxyandrost-4-ene-3,17-dione <-> H+ + NADPH + Adrenosterone (SABIO-RK)
Pathways: Steroid hormone biosynthesis
KEGG Reaction: R04758